Prkcd (protein kinase C, delta)
Rattus norvegicus, PhosphoSitePlus regulatory sites

Protein type: EC 2.7.11.13; KINASE; Kinase, protein; Nuclear receptor co-regulator; Protein kinase, AGC; Protein kinase, Ser/Thr (non-receptor); Protein kinase, tyrosine (non-receptor); Tumor suppressor
UniProt: P09215

Modified sites with a known effect (10):
- Y64 phosphorylation: STFDAHIyEGRVIQI | function: intracellular localization | process: apoptosis, induced | PMID 24569990
- S130 phosphorylation: EDGDCKQsMRSEEEA | function: phosphorylation; enzymatic activity, induced | note: downregulates phosphorylation of S357 | PMID 26546672
- T141 phosphorylation: EEEAMFPtMNRRGAI | function: phosphorylation; enzymatic activity, induced | note: downregulates phosphorylation of S357 | PMID 26546672
- Y155 phosphorylation: IKQAKIHyIKNHEFI | function: intracellular localization; phosphorylation | process: apoptosis, induced | PMID 24569990
- Y311 phosphorylation: TPETVGIyQGFEKKT | function: protein degradation; enzymatic activity, induced | process: apoptosis, induced | PMID 10319993; 11381116; 14715667; 15961393; 18550549; 19161989
- Y332 phosphorylation: IPDNNGTyGKIWEGS | function: molecular association, regulation; enzymatic activity, induced | process: apoptosis, induced | protein binding: SHC1 (induced) | PMID 12024011; 14715667; 17956904; 18550549
- T505 phosphorylation: FGENRAStFCGTPDY | domain Pkinase | function: enzymatic activity, induced | PMID 16361709; 18550549
- Y512 phosphorylation: TFCGTPDyIAPEILQ | domain Pkinase | function: enzymatic activity, induced | PMID 9326592
- Y523 phosphorylation: EILQGLKySFSVDWW | domain Pkinase | function: enzymatic activity, induced | PMID 9326592
- S643 phosphorylation: LNEKPQLsFSDKNLI | domain Pkinase_C | function: enzymatic activity, induced | PMID 16361709
